Type: small molecule
Organism: Homo sapiens

Targets:
- [this small molecule] up-regulates BDKRB1 by chemical activation. PMID 17251915
- [this small molecule] up-regulates the activity of BDKRB1 by chemical activation. PMID 31160049

Regulator: bradykinin
Identifier: CHEBI:3165